# ATG1/ULK1 protein kinase complex
Organism: Saccharomyces cerevisiae S288C
Complex Portal accession: CPX-1676
Also called: Atg1-Atg13 complex
Assembly: Heterodecamer

Central regulator of autophagy initiation. Essential for recruitment of Atg proteins to the pre-autophagosomal structure, the putative site for autophagosome formation, under starvation condition, resulting in the sequestration of cytoplasmic proteins and organelles for bulk degradation.

Properties: ATG13 is required for autophosphorylation of ATG1 at Thr-226 and its dimerization. A short alpha-helix of Atg13 binds to the hydrophobic groove formed between the first and the third alpha-helices of Atg1, whilst another longer alpha-helix of Atg13 binds to the hydrophobic groove formed between the second and the third alpha-helices of Atg1.

Gene Ontology: response to starvation (GO:0042594); autophagosome assembly (GO:0000045); protein serine/threonine kinase activity (GO:0004674); ATG1/ULK1 kinase complex (GO:1990316); ATP binding (GO:0005524)

Components:
ATG1 (Serine/threonine-protein kinase ATG1, UniProt P53104), 2 copies
ATG17 (Autophagy-related protein 17, UniProt Q06410), 2 copies
ATG13 (Autophagy-related protein 13, UniProt Q06628), 2 copies
ATG29 (Autophagy-related protein 29, UniProt Q12092), 2 copies
ATG31 (Autophagy-related protein 31, UniProt Q12421), 2 copies

EC: 2.7.11.1
Rhea reactions: RHEA:46608, RHEA:17989
Evidence: biological system reconstruction evidence based on inference from background scientific knowledge used in manual assertion (ECO:0005547)
References: PMID 20056399, PMID 25948417, PMID 26753620